A compound

Properties:
- Formula: C20H34O
- Exact mass: 290.2610
- Mol weight: 290.48

Reactions:
- Copalyl diphosphate + H2O <=> this compound + Diphosphate (R11848, EC 4.2.3.183)

Pathways:
- Diterpenoid biosynthesis (map00904)
- Biosynthesis of secondary metabolites (map01110)

The compound described above: Nezukol
KEGG compound C21709
Also called: Pimar-15-en-8-ol

Cross-references:
- PubChem: 350078286
